Pathway figure: Biosynthetic pathway of the Asp family of amino acids and of the sulfur assimilation and Cys biosynthetic pathway in plants
Paper: Antisense Inhibition of Threonine Synthase Leads to High Methionine Content in Transgenic Potato Plants. Michaela Zeh, et al. Plant Physiol. 2001 Nov;127(3):792-802. PMC129252, Figure 1

Caption: Biosynthetic pathway of the Asp family of amino acids and of the sulfur assimilation and Cys biosynthetic pathway in plants. Met biosynthesis comprises two biosynthetic domains: sulfur assimilation reduction, and Cys biosynthesis and one branch of the Asp amino acid family biosynthetic pathway. A dashed line represents parts of the pathway in which detailed descriptions of the enzymatic steps have been omitted. Most of the pathway is localized in the chloroplast, as indicated, but the final step of Met biosynthesis takes place in the cytosol. Met serves as a precursor for protein and SAM biosynthesis.
